L-histidine degradation into L-glutamate in Streptomyces coelicolor (strain ATCC BAA-471 / A3(2) / M145)

Class: Amino-acid degradation

Sub-pathway: N-formimidoyl-L-glutamate from L-histidine
Step 1 of 3: Histidine ammonia-lyase, gene hutH (SCO4932), UniProt Q9EWW1, EC 4.3.1.3
  L-histidine = trans-urocanate + NH4(+) [RHEA:21232]
  Location: Cytoplasm
  Evidence for the pathway: by sequence model
Step 2 of 3: Urocanate hydratase, gene hutU (SCO3073), UniProt Q9KZ75, EC 4.2.1.49
  4-imidazolone-5-propanoate = trans-urocanate + H2O [RHEA:13101]
  Cofactors: NAD(+)
  Location: Cytoplasm
  Evidence for the pathway: by sequence model
Step 3 of 3: Imidazolonepropionase, gene hutI (SCO3070), UniProt Q9KZ78, EC 3.5.2.7
  4-imidazolone-5-propanoate + H2O = N-formimidoyl-L-glutamate [RHEA:23660]
  Cofactors: Zn(2+), Fe(3+)
  Location: Cytoplasm
  Evidence for the pathway: by sequence model
